CCL19: innate immunity interactions
Curated in InnateDB. Organism: Homo sapiens.

- CCL19 interacts with CCR7 (physical association). biochemical, PMID 9507024; biophysical, PMID 9153236; saturation binding, lymphocyte, chronic myeloid leukemia cell line, PMID 9153236
- CCL19 interacts with CCRL1 (physical association). biochemical, PMID 10706668; competition binding, PMID 10706668
- CCL19 interacts with IRF3 (transcriptional regulation; CCL19 dna). affinity chromatography technology, monocyte, peripheral blood mononuclear cell, PMID 17182562
- CCL19 physically interacts with IRF9 (physical interaction; CCL19 dna). affinity chromatography technology, monocyte, peripheral blood mononuclear cell, PMID 17182562
- CCL19 physically interacts with NFKB2 (physical interaction; CCL19 dna). affinity chromatography technology, monocyte, peripheral blood mononuclear cell, PMID 17182562
- CCL19 physically interacts with STAT1 (physical interaction; CCL19 dna). affinity chromatography technology, monocyte, peripheral blood mononuclear cell, PMID 17182562
- CCL22 interacts with CCL19 (physical association; CCL22 dna). coimmunoprecipitation, PMID 15714581
- CCR10 interacts with CCL19 (physical association). competition binding, epithelial cell, embryonic kidney cell line, PMID 10706668
- CCRL2 interacts with CCL19 (physical association). competition binding, epithelial cell, ovary cell line, PMID 20002784
- Complex of 3 interactors (physical association; CCL22 dna). competition binding, PMID 15546958
- IRF1 interacts with CCL19 (transcriptional regulation; CCL19 dna). affinity chromatography technology, monocyte, peripheral blood mononuclear cell, PMID 17182562
- IRF5 physically interacts with CCL19 (physical interaction; CCL19 dna). affinity chromatography technology, monocyte, peripheral blood mononuclear cell, PMID 17182562
- IRF7 interacts with CCL19 (transcriptional regulation; CCL19 dna). affinity chromatography technology, monocyte, peripheral blood mononuclear cell, PMID 17182562
- NFKB1 interacts with CCL19 (physical association). chromatin immunoprecipitation assay, dendritic cell, PMID 12820969
- NFKB1 physically interacts with CCL19 (physical interaction; CCL19 dna). affinity chromatography technology, monocyte, peripheral blood mononuclear cell, PMID 17182562
- RELA interacts with CCL19 (physical association). unspecified method, PMID 17182562; chromatin immunoprecipitation assay, dendritic cell, PMID 12820969; chromatin immunoprecipitation assay, endothelial cell, aorta, PMID 25656506
- RELA interacts with CCL19 (physical association; CCL19 dna). unspecified method, PMID 17182562; chromatin immunoprecipitation assay, dendritic cell, PMID 12820969; chromatin immunoprecipitation assay, endothelial cell, aorta, PMID 25656506
- RELA physically interacts with CCL19 (physical interaction; CCL19 dna). chromatin immunoprecipitation assays, immature myeloid dendritic cell, peripheral blood mononuclear cell, PMID 12820969; affinity chromatography technology, monocyte, peripheral blood mononuclear cell, PMID 17182562
- RELB interacts with CCL19 (physical association). unspecified method, PMID 17182562; chromatin immunoprecipitation assay, dendritic cell, PMID 12820969
- RELB physically interacts with CCL19 (physical interaction; CCL19 dna). chromatin immunoprecipitation assays, immature myeloid dendritic cell, peripheral blood mononuclear cell, PMID 12820969; affinity chromatography technology, monocyte, peripheral blood mononuclear cell, PMID 17182562
- STAT2 physically interacts with CCL19 (physical interaction; CCL19 dna). affinity chromatography technology, monocyte, peripheral blood mononuclear cell, PMID 17182562